Text mining of the figure suggests these Homo sapiens genes: IL13, CLIP1, BAD, CSF2RA, IRF1

Caption: Functional network over-represented in the subset of the differentially regulated genes (List eQG) involving interleukin 4 (IL-4), IL-13 and suppressor of cytokine signalling 3 (SOCS3) and associated molecules with a network score of 20, as identified by Ingenuity Pathway Analysis (IPA). List eQG consist of genes that resulted from combining of the differentially regulated genes on the microarray (n = 418) with marker positions from a study of quantitative trait loci (QTL) affecting susceptibility to mastitis in Norwegian Red cattle []. Red denotes molecules that were up-regulated in response to 6 hours infection with live Staphylococcus aureus in bovine macrophages.
Paper: The early phase transcriptome of bovine monocyte-derived macrophages infected with Staphylococcus aureus in vitro. Anna Monika Lewandowska-Sabat, et al. BMC Genomics. 2013;14:891-891. PMC3878444, F3
Pathway figure: The early phase transcriptome of bovine monocyte-derived macrophages infected with Staphylococcus aureus in vitro
